Organism: Mus musculus

Ligands in cell-cell communication lists:
Ngf (Beta-nerve growth factor): listed by Cain 2020, LIANA mouse consensus, Skelly 2018

Receptor: Kidins220